CBFB (core-binding factor, beta subunit)
Signalling relations curated in SPIKE. Organism: Homo sapiens.

Upstream: MIR145 inhibits (-) CBFB. Luciferase activity assay [Ostenfeld 2010, PMID 19915607]
Interacts with: CHGB (IP) [PMID 16169070]; RUNX1 (Y2H) [PMID 17145710, 17431401]; CBFA2T2 (IP) [PMID 16713569]